MNXR167723: reaction in the MetaNetX namespace

Reaction: a 3-acyl-sn-glycerol + a 1,2-diacyl-sn-glycero-3-phosphoethanolamine = a 1-acyl-sn-glycero-3-phosphoethanolamine + a 1,3-diacyl-sn-glycerol
Not balanced or not checked.
Compounds:
- a 3-acyl-sn-glycerol (MNXM101806; chebi:64760), C4H7O4*, charge 0, SMILES [*]C(=O)OC[C@H](O)CO
- a 1,2-diacyl-sn-glycero-3-phosphoethanolamine (MNXM1108118; chebi:64612), C7H12NO8P*2, charge 0, SMILES [*]C(=O)OC[C@H](COP(=O)([O-])OCC[NH3+])OC([*])=O
- a 1-acyl-sn-glycero-3-phosphoethanolamine (MNXM1107784; chebi:64381), C6H13NO7P*, charge 0, SMILES [*]C(=O)OC[C@@H](O)COP(=O)([O-])OCC[NH3+]
- a 1,3-diacyl-sn-glycerol (MNXM145554; chebi:77272), C5H6O5*2, charge 0, SMILES [*]C(=O)OCC(O)COC([*])=O

The same reaction in each source database:
- Rhea 39871: a 3-acyl-sn-glycerol + a 1,2-diacyl-sn-glycero-3-phosphoethanolamine = a 1,3-diacyl-sn-glycerol + a 1-acyl-sn-glycero-3-phosphoethanolamine
